Reaction: H2O + Maltose 6'-phosphate <=> D-Glucose + D-Glucose 6-phosphate
KEGG reaction R06115

Equation:
H2O + Maltose 6'-phosphate <=> D-Glucose + D-Glucose 6-phosphate

Compounds:
* H2O (C00001, H2O)
* D-Glucose (C00031, C6H12O6)
* D-Glucose 6-phosphate (C00092, C6H13O9P)

Enzymes:
* maltose-6'-phosphate glucosidase (EC 3.2.1.122)

Comment:
* Same as: R00838
